Stard3, StAR-related lipid transfer (START) domain containing 3 (Rattus norvegicus)

Lipid-related gene in the LIPID MAPS Proteome Database (LMP013509). Gene ID 363675. UniProt Q5U2T5.

Alternate names: stAR-related lipid transfer protein 3; START domain containing 3;
Map Location: 10q31
Similarity: Contains START domain
GO function: cholesterol binding (IEA)
GO process: progesterone biosynthetic process (IEA)
GO component: endosome (IEA); lysosomal membrane (IEA); mitochondrion (IEA)
Domains: MENTAL domain; START-like domain; START_lipid-bd_dom; Steroidogenic acute regulatory protein-like